Kinetic measurements of one enzymatic reaction
Arabidopsis thaliana: GDP-L-galactose phosphorylase (EC 2.7.7.69).
  - reverse direction; rate law Michaelis-Menten; recombinant; pH 7.5, 26 °C; concentration(GDP-D-glucose) 2.5e-06 to 0.0001 M, Km(GDP-D-glucose) 4.4e-06 ± 1.6e-06 M, kcat/Km(GDP-D-glucose) 5.7e+06 ± 2.3e+06 M^-1 s^-1, kcat 23 ± 3 s^-1, concentration(Phosphate) 0.005 M
  - forward direction; rate law Michaelis-Menten; recombinant; pH 7.5, 26 °C; concentration(D-Glucose 1-phosphate) 0.0025 to 0.04 M, Km(D-Glucose 1-phosphate) 0.029 ± 0.004 M, concentration(GDP) 0.005 M, kcat 12 ± 0.5 s^-1, kcat/Km(D-Glucose 1-phosphate) 412 ± 50 M^-1 s^-1
  - reverse direction; rate law Michaelis-Menten; recombinant; pH 7.5, 26 °C; kcat/Km(GDP-D-glucose) 8.6e+05 ± 1.6e+05 M^-1 s^-1, concentration(GDP-D-glucose) 2.5e-06 to 0.0001 M, Km(GDP-D-glucose) 1.2e-05 ± 2e-06 M, kcat 9.9 ± 0.5 s^-1
Arabidopsis thaliana: GDP-L-galactose phosphorylase (EC 2.7.7.69), VTC2 (Q8RWE8). Source: A second GDP-L-galactose phosphorylase in arabidopsis en route to vitamin C. Covalent intermediate and substrate requirements for the conserved reaction (PMID 18463094).
  - reverse direction; rate law Michaelis-Menten; recombinant; pH 7.5, 26 °C; concentration(Phosphate) 0.0001 to 0.005 M, Km(Phosphate) 0.00076 ± 6e-05 M, concentration(GDP-D-glucose) 5e-05 M
Arabidopsis thaliana: GDP-L-galactose phosphorylase (EC 2.7.7.69), VTC5 (Q9FLP9). Source: A second GDP-L-galactose phosphorylase in arabidopsis en route to vitamin C. Covalent intermediate and substrate requirements for the conserved reaction (PMID 18463094).
  - reverse direction; rate law Michaelis-Menten; recombinant; pH 7.5, 26 °C; Km(Phosphate) 0.00022 ± 4e-05 M, concentration(GDP-D-glucose) 5e-05 M, concentration(Phosphate) 0.0001 to 0.005 M
  - forward direction; rate law Michaelis-Menten; recombinant; pH 7.5, 26 °C; Km(D-Glucose 1-phosphate) 0.01 ± 0.001 M, concentration(GDP) 0.005 M, kcat 5.8 ± 0.1 s^-1, kcat/Km(D-Glucose 1-phosphate) 580 ± 80 M^-1 s^-1, concentration(D-Glucose 1-phosphate) 0.0025 to 0.04 M

Reaction: GDP + D-Glucose 1-phosphate <-> Phosphate + GDP-D-glucose (SABIO-RK)